Possible Homo sapiens genes, matched automatically to the figure's text: ILK, MTOR, VEGFA

Caption: Binding of ET-1 to ETBR leads to activation of PI3K–dependent ILK/AKT/mTOR signalling route, causing the inhibition of PHD2, thereby promoting HIF-1α stability, neovascularization and tumor cell invasion.
Paper: Endothelin-1 Inhibits Prolyl Hydroxylase Domain 2 to Activate Hypoxia-Inducible Factor-1α in Melanoma Cells. Francesca Spinella, et al. PLoS One. 2010;5(6):e11241. PMC2888584, F7
Pathway figure: Endothelin-1 Inhibits Prolyl Hydroxylase Domain 2 to Activate Hypoxia-Inducible Factor-1A in Melanoma Cells
